RHEA:32199: 3-ketosteroid 9alpha-monooxygenase

Enzyme classification: EC 1.14.15.30, 3-ketosteroid 9alpha-monooxygenase
Equation: androsta-1,4-diene-3,17-dione + 2 reduced [2Fe-2S]-[ferredoxin] + O2 + 2 H(+) = 9alpha-hydroxyandrosta-1,4-diene-3,17-dione + 2 oxidized [2Fe-2S]-[ferredoxin] + H2O
Left side:
- androsta-1,4-diene-3,17-dione: CHEBI:40799; formula C19H24O2, charge 0; SMILES C[C@]12C=CC(=O)C=C1CC[C@@H]1[C@@H]2CC[C@]2(C)C(=O)CC[C@@H]12
- O2 [dioxygen]: CHEBI:15379; formula O2, charge 0; SMILES O=O
- 2 x reduced [2Fe-2S]-[ferredoxin]: GENERIC:10001; reactive part [2Fe-2S](1+) (CHEBI:33738)
- 2 x H(+) [hydron]: CHEBI:15378; formula H, charge 1; SMILES [H+]
Right side:
- 9alpha-hydroxyandrosta-1,4-diene-3,17-dione [9α-hydroxyandrosta-1,4-diene-3,17-dione]: CHEBI:63641; formula C19H24O3, charge 0; SMILES C[C@]12C=CC(=O)C=C1CC[C@H]1[C@@H]3CCC(=O)[C@@]3(C)CC[C@@]12O
- H2O [water]: CHEBI:15377; formula H2O, charge 0; SMILES O
- 2 x oxidized [2Fe-2S]-[ferredoxin]: GENERIC:10000; reactive part [2Fe-2S](2+) (CHEBI:33737)
Reaction SMILES (left to right): [H][C@@]12CCC3=CC(=O)C=C[C@]3(C)[C@@]1([H])CC[C@]1(C)C(=O)CC[C@@]21[H].S1[Fe]S[Fe+]1.S1[Fe]S[Fe+]1.O=O.[H+].[H+]>>[H][C@@]12CCC3=CC(=O)C=C[C@]3(C)[C@@]1(O)CC[C@]1(C)C(=O)CC[C@@]21[H].S1[Fe+]S[Fe+]1.S1[Fe+]S[Fe+]1.[H]O[H]
Status: approved, chemically balanced.
Gene Ontology function: GO:0036200 3-ketosteroid 9-alpha-monooxygenase activity
Cross-references: MetaCyc RXN-12691; KEGG R09860

Enzymes curated in Swiss-Prot (10 proteins, 4 organisms):
- Mycobacterium tuberculosis (strain ATCC 25618 / H37Rv): kshA, 3-ketosteroid-9-alpha-monooxygenase, oxygenase component (P71875; physiological direction left-to-right; experimental; PMID:19234303, PMID:21987574); hmp, 3-ketosteroid-9-alpha-monooxygenase, ferredoxin reductase component (P9WJ93; experimental; PMID:19234303, PMID:21987574)
- Rhodococcus rhodochrous: kshA, 3-ketosteroid-9-alpha-monooxygenase, oxygenase component (B6V6V5; experimental; PMID:19561185, PMID:21642460); kshB, 3-ketosteroid-9-alpha-monooxygenase, ferredoxin reductase component (B6V6V6; experimental; PMID:19561185); kshA, 3-ketosteroid-9-alpha-monooxygenase, oxygenase component (F1CMX0; experimental; PMID:25049233, PMID:21642460); kshA, 3-ketosteroid-9-alpha-monooxygenase, oxygenase component (F1CMX8; curator inference; PMID:21642460); kshA, 3-ketosteroid-9-alpha-monooxygenase, oxygenase component (F1CMY8; experimental; PMID:25049233, PMID:21642460)
- Mycobacterium tuberculosis (strain CDC 1551 / Oshkosh): hmp, 3-ketosteroid-9-alpha-monooxygenase, ferredoxin reductase component (P9WJ92; by similarity)
- Mycolicibacterium smegmatis (strain ATCC 700084 / mc(2)155) (Mycobacterium smegmatis): kshA, 3-ketosteroid-9-alpha-monooxygenase, oxygenase component (A0R4R3; by similarity); kshB, 3-ketosteroid-9-alpha-monooxygenase, ferredoxin reductase component (A0R525; by similarity)

Literature: PMID:21987574, PMID:19561185, PMID:19234303
